L-histidine biosynthesis in Pyrobaculum islandicum (strain DSM 4184 / JCM 9189 / GEO3)

Class: Amino-acid biosynthesis

Sub-pathway: L-histidine from 5-phospho-alpha-D-ribose 1-diphosphate
Step 1 of 9: ATP phosphoribosyltransferase, gene hisG (Pisl_1213), UniProt A1RTU8, EC 2.4.2.17
  1-(5-phospho-beta-D-ribosyl)-ATP + diphosphate = 5-phospho-alpha-D-ribose 1-diphosphate + ATP [RHEA:18473]
  Cofactors: Mg(2+)
  Regulation: Feedback inhibited by histidine.
  Location: Cytoplasm
  Function: Catalyzes the condensation of ATP and 5-phosphoribose 1-diphosphate to form N'-(5'-phosphoribosyl)-ATP (PR-ATP). Has a crucial role in the pathway because the rate of histidine biosynthesis seems to be controlled primarily by regulation of HisG enzymatic activity.
  Evidence for the pathway: by sequence model
Step 2 of 9: Phosphoribosyl-ATP pyrophosphatase, gene hisE (Pisl_1214), UniProt A1RTU9, EC 3.6.1.31
  1-(5-phospho-beta-D-ribosyl)-ATP + H2O = 1-(5-phospho-beta-D-ribosyl)-5'-AMP + diphosphate + H(+) [RHEA:22828]
  Location: Cytoplasm
  Evidence for the pathway: by sequence model
